Curzerenone
KEGG compound C16943

[Properties]
  Formula: C15H18O2
  Exact mass: 230.1307
  Mol weight: 230.30

[Comment]
  Relative configuration (including both enantiomers)

[Cross-references]
  CAS: 20493-56-5
  PubChem: 96023432
  ChEBI: 80812
  KNApSAcK: C00011972
  J-GLOBAL: J244.530A
